beta-D-GlcNAc-(1->4)-Mur2Ac(oyl-L-Ala-gamma-D-O-P-Glu-L-Lys-D-Ala-D-Ala)-di-trans,octa-cis-undecaprenyl diphosphate (cpd38349) in ModelSEED biochemistry

formula C94H153N8O29P3, charge -4; SMILES CC(=O)N[C@H]1[C@H](O[C@H]2[C@H](O[C@H](C)C(=O)N[C@@H](C)C(=O)N[C@H](CCC(=O)N[C@@H](CCCC[NH3+])C(=O)N[C@H](C)C(=O)N[C@H](C)C(=O)[O-])C(=O)OP(=O)([O-])[O-])[C@@H](NC(C)=O)[C@@H](OP(=O)([O-])OP(=O)([O-])OC/C=C(/C)CC/C=C(/C)CC/C=C(/C)CC/C=C(/C)CC/C=C(/C)CC/C=C(/C)CC/C=C(/C)CC/C=C(/C)CC/C=C(\C)CC/C=C(\C)CCC=C(C)C)O[C@@H]2CO)O[C@H](CO)[C@@H](O)[C@@H]1O; InChIKey YVDOHCYUJLXIMH-OVTFQNCVSA-J

Synonyms: Und-PP-[beta-D-GlcNAc-(1->4)]-MurNAc-L-Ala-gamma-D-O-P-Glu-L-Lys-D-Ala-D-Ala; ditrans,octacis-undecaprenyldiphospho-N-acetyl-(N-acetyl-beta-D-glucosaminyl)muramoyl-L-alanyl-gamma-O-phospho-D-glutamyl-L-lysyl-D-alanyl-D-alanine

MetaCyc CPD-21711; ChEBI 143132

Formed in:
- ATP + Undecaprenyl-diphospho-N-acetylmuramoyl-(N-acetylglucosamine)-L-alanyl-gamma-D-glutamyl-L-lysyl-D-alanyl-D-alanine <=> ADP + beta-D-GlcNAc-(1->4)-Mur2Ac(oyl-L-Ala-gamma-D-O-P-Glu-L-Lys-D-Ala-D-Ala)-di-trans,octa-cis-undecaprenyl diphosphate (rxn54669)
- ATP + GlcNAc-(1->4)-MurNAc(oyl-L-Ala-gamma-D-Glu-L-Lys-D-Ala-D-Ala)-diphosphoundecaprenol <=> ADP + beta-D-GlcNAc-(1->4)-Mur2Ac(oyl-L-Ala-gamma-D-O-P-Glu-L-Lys-D-Ala-D-Ala)-di-trans,octa-cis-undecaprenyl diphosphate (rxn58881)
Consumed in:
- NH3 + beta-D-GlcNAc-(1->4)-Mur2Ac(oyl-L-Ala-gamma-D-O-P-Glu-L-Lys-D-Ala-D-Ala)-di-trans,octa-cis-undecaprenyl diphosphate <=> Phosphate + H+ + Undecaprenyl-diphospho-N-acetylmuramoyl-(N-acetylglucosamine)-L-alanyl-D-isoglutaminyl-L-lysyl-D-alanyl-D-alanine (rxn54377)
- NH3 + beta-D-GlcNAc-(1->4)-Mur2Ac(oyl-L-Ala-gamma-D-O-P-Glu-L-Lys-D-Ala-D-Ala)-di-trans,octa-cis-undecaprenyl diphosphate <=> Phosphate + H+ + GlcNAc-(1->4)-MurNAc(oyl-L-Ala-gamma-D-iGln-L-Lys-D-Ala-D-Ala)-diphosphoundecaprenol (rxn59513)